# PAQR6
Organism: Homo sapiens
Protein name: Membrane progestin receptor delta

Ligands in cell-cell communication lists:
- HSD3B1 (3 beta-hydroxysteroid dehydrogenase/Delta 5-->4-isomerase type 1): listed by Pavlicev 2017